iETEC_1333: Glycine and Serine Metabolism
Organism: Escherichia coli ETEC H10407
14 reactions and 14 genes.

1. D-serine dehydrogenase (DSERDHr)
   NADP+ + D-Serine <=> 2-Aminomalonate semialdehyde + H+ + NADPH  (cytosol)
   Genes: ETEC_1609
   Rhea 30107, 30109; MetaNetX MNXR97797

2. L-serine dehydrogenase (LSERDHr), EC 1.1.1.276
   NADP+ + L-Serine <=> 2-Aminomalonate semialdehyde + H+ + NADPH  (cytosol)
   Genes: ETEC_1609
   Rhea 21596, 21599; KEGG R06126; MetaNetX MNXR101242

3. Glycerate kinase (GLYCK2), EC 2.7.1.31, 2.7.1.165
   ATP + (R)-Glycerate => D-Glycerate 2-phosphate + ADP + H+  (cytosol)
   Genes: ETEC_3390
   Rhea 27380, 27378; KEGG R08572; MetaNetX MNXR100329

4. N-methyltryptophan oxidase (MTRPOX), EC 1.5.3.2
   N-Methyltryptophan + H2O + O2 => Formaldehyde + Hydrogen peroxide + L-Tryptophan  (cytosol)
   Genes: ETEC_1124
   Rhea 28009, 28008; MetaNetX MNXR101761

5. Phosphoglycerate dehydrogenase (PGCD), EC 1.1.1.95
   3-Phospho-D-glycerate + NAD+ => 3-Phosphohydroxypyruvate + H+ + NADH  (cytosol)
   Genes: ETEC_3105
   Rhea 12644, 12643; KEGG R01513; MetaNetX MNXR102527

6. Phosphoserine transaminase (PSERT), EC 2.6.1.52
   3-Phosphohydroxypyruvate + L-Glutamate => 2-Oxoglutarate + O-Phospho-L-serine  (cytosol)
   Genes: ETEC_0975
   Rhea 14331, 14329; KEGG R04173; MetaNetX MNXR103225

7. Phosphoserine phosphatase (L-serine) (PSP_L), EC 3.1.3.3
   H2O + O-Phospho-L-serine => Phosphate + L-Serine  (cytosol)
   Genes: ETEC_4743
   Rhea 21208, 21211; KEGG R00582; MetaNetX MNXR103260

8. Glycine hydroxymethyltransferase, reversible (GHMT2r), EC 2.1.2.1
   L-Serine + 5,6,7,8-Tetrahydrofolate <=> Glycine + H2O + 5,10-Methylenetetrahydrofolate  (cytosol)
   Genes: ETEC_2708
   Rhea 15481, 15483; KEGG R00945; MetaNetX MNXR100142

9. Glycine C-acetyltransferase (GLYAT), EC 2.3.1.29, 2.3.1.37
   Acetyl-CoA + Glycine <=> L-2-Amino-3-oxobutanoate + CoA  (cytosol)
   Genes: ETEC_3860
   Rhea 20736, 20737; KEGG R00371; MetaNetX MNXR100313

10. L-serine deaminase (SERD_L), EC 4.3.1.15, 4.3.1.19, 4.3.1.17
   L-Serine => Ammonium + Pyruvate  (cytosol)
   Genes: ETEC_3380 or ETEC_1846 or ETEC_1846 or ETEC_3999
   Rhea 19170, 19169; KEGG R00220, R00223; MetaNetX MNXR104339

11. Phospho-L-serine phosphatase (periplasmic) (PSP_Lpp), EC 3.1.3.3
   H2O + O-Phospho-L-serine => Phosphate + L-Serine  (periplasm)
   Genes: aphA
   Rhea 21208, 21211; KEGG R00582; MetaNetX MNXR103260

12. Sarcosine oxidase (SARCOX), EC 1.5.3.1
   H2O + O2 + Sarcosine => Formaldehyde + Glycine + Hydrogen peroxide  (cytosol)
   Genes: ETEC_1124
   Rhea 13315, 13314; KEGG R00610; MetaNetX MNXR104272

13. D-serine deaminase (SERD_D), EC 4.3.1.18
   D-Serine => Ammonium + Pyruvate  (cytosol)
   Genes: ETEC_2485
   Rhea 13980, 13979; KEGG R00221; MetaNetX MNXR104338

14. L-threonine dehydrogenase (THRD), EC 1.1.1.103
   NAD+ + L-Threonine => L-2-Amino-3-oxobutanoate + H+ + NADH  (cytosol)
   Genes: ETEC_3859
   Rhea 13161, 13164; KEGG R01465; MetaNetX MNXR103402